ZBTB9 (zinc finger and BTB domain containing 9)
Signalling relations curated in SPIKE. Organism: Homo sapiens.

Interacts with: MED19 (Y2H) [PMID 17145710]; MED29 (Y2H) [PMID 17145710]